Organism: Mycobacterium tuberculosis H37Rv
Source: Abasy Atlas

Activated targets (3):
- Rv0397, hypothetical protein: weak evidence
- celA2a: weak evidence
- Rv2143, hypothetical protein: weak evidence

Repressed targets (23):
- Rv1364c, sigma factor regulatory protein: weak evidence
- PE_PGRS62, PE-PGRS family protein PE_PGRS62: weak evidence
- Rv1762c, hypothetical protein: weak evidence
- Rv0386, transcriptional regulator: weak evidence
- acpA, acyl carrier protein AcpA: weak evidence
- rfbE, O-antigen/lipopolysaccharide ABC transporter ATP-binding protein RfbE: weak evidence
- Rv1816, HTH-type transcriptional regulator: weak evidence
- ripB, peptidoglycan endopeptidase RipB: weak evidence
- Rv2560, proline/glycine-rich transmembrane protein: weak evidence
- Rv2307A, glycine-rich protein: weak evidence
- Rv2307D, hypothetical protein: weak evidence
- mce1D, Mce family protein Mce1D: weak evidence
- pnp, bifunctional guanosine pentaphosphate synthetase/polyribonucleotide nucleotidyltransferase: weak evidence
- Rv1490, membrane protein: weak evidence
- esxS, ESAT-6 like protein EsxS: weak evidence
- Rv2957, PGL/p-HBAD biosynthesis glycosyltransferase: weak evidence
- wag31, cell wall synthesis protein Wag31: weak evidence
- fadE10, acyl-CoA dehydrogenase FadE10: weak evidence
- Rv1824, hypothetical protein: weak evidence
- Rv2237, hypothetical protein: weak evidence
- lipL, esterase LipL: weak evidence
- recR, recombination protein RecR: weak evidence
- PPE52, PPE family protein PPE52: weak evidence

Targets with no stated sign (30):
- Rv2929, hypothetical protein: weak evidence
- moxR1, transcriptional regulator MoxR1: weak evidence
- Rv0139, oxidoreductase: weak evidence
- lprI, lipoprotein LprI: weak evidence
- rpsZ, 30S ribosomal protein S14: weak evidence
- Rv1810, hypothetical protein: weak evidence
- priA, phosphoribosyl isomerase A: weak evidence
- Rv3239c, transmembrane transport protein: weak evidence
- Rv3047c, hypothetical protein: weak evidence
- espD, ESX-1 secretion-associated protein EspD: weak evidence
- Rv0010c, membrane protein: weak evidence
- Rv0635, (3R)-hydroxyacyl-ACP dehydratase subunit HadA: weak evidence
- Rv2665, arginine-rich protein: weak evidence
- pks6, membrane bound polyketide synthase: weak evidence
- PE_PGRS19, PE-PGRS family protein PE_PGRS19: weak evidence
- mgtC, Mg2+ transport P-type ATPase MgtC: weak evidence
- Rv3488, hypothetical protein: weak evidence
- Rv0025, hypothetical protein: weak evidence
- whiB3, redox-responsive transcriptional regulator WhiB3: weak evidence
- rho, transcription termination factor Rho: weak evidence
- atpF, ATP synthase subunit B: weak evidence
- Rv3890c, ESAT-6 like protein EsxC: weak evidence
- ppe54, PPE family protein PPE54: weak evidence
- parB, chromosome partitioning protein ParB: weak evidence
- Rv3463, hypothetical protein: weak evidence
- Rv3922c, membrane protein insertion efficiency factor: weak evidence
- Rv0947c, pseudo: weak evidence
- fusA, elongation factor G: weak evidence
- Rv1356c, hypothetical protein: weak evidence
- drrC, daunorubicin ABC transporter permease DrrC: weak evidence

Regulon: espR regulon
Regulator gene: ESX-1 transcriptional regulator EspR
